CBC complex (cap binding complex)

Organism: Homo sapiens

Subunits
Nuclear cap-binding protein subunit 1 (NCBP1, UniProt Q09161). Component of the cap-binding complex (CBC), which binds cotranscriptionally to the 5'-cap of pre-mRNAs and is involved in various processes such as pre-mRNA splicing, translation regulation, nonsense-mediated mRNA decay, RNA-mediated gene silencing (RNAi) by microRNAs (miRNAs) and mRNA export. The CBC complex is involved in mRNA export from the nucleus via its interaction with ALYREF/THOC4/ALY, leading to the recruitment of the mRNA export machinery to the 5'-end of mRNA and to mRNA export in a 5' to 3' direction through the nuclear pore. The CBC complex is also involved in mediating U snRNA and intronless mRNAs export from the nucleus. The CBC complex is essential for a pioneer round of mRNA translation, before steady state translation when the CBC complex is replaced by cytoplasmic cap-binding protein eIF4E. The pioneer round of mRNA translation mediated by the CBC complex plays a central role in nonsense-mediated mRNA decay (NMD), NMD only taking place in mRNAs bound to the CBC complex, but not on eIF4E-bound mRNAs. The CBC complex enhances NMD in mRNAs containing at least one exon-junction complex (EJC) via its interaction with UPF1, promoting the interaction between UPF1 and UPF2. The CBC complex is also involved in 'failsafe' NMD, which is independent of the EJC complex, while it does not participate in Staufen-mediated mRNA decay (SMD). During cell proliferation, the CBC complex is also involved in microRNAs (miRNAs) biogenesis via its interaction with SRRT/ARS2 and is required for miRNA-mediated RNA interference. The CBC complex also acts as a negative regulator of PARN, thereby acting as an inhibitor of mRNA deadenylation. In the CBC complex, NCBP1/CBP80 does not bind directly capped RNAs (m7GpppG-capped RNA) but is required to stabilize the movement of the N-terminal loop of NCBP2/CBP20 and lock the CBC into a high affinity cap-binding state with the cap structure.
Nuclear cap-binding protein subunit 2 (NCBP2, UniProt P52298). Component of the cap-binding complex (CBC), which binds co-transcriptionally to the 5' cap of pre-mRNAs and is involved in various processes such as pre-mRNA splicing, translation regulation, nonsense-mediated mRNA decay, RNA-mediated gene silencing (RNAi) by microRNAs (miRNAs) and mRNA export. The CBC complex is involved in mRNA export from the nucleus via its interaction with ALYREF/THOC4/ALY, leading to the recruitment of the mRNA export machinery to the 5' end of mRNA and to mRNA export in a 5' to 3' direction through the nuclear pore. The CBC complex is also involved in mediating U snRNA and intronless mRNAs export from the nucleus. The CBC complex is essential for a pioneer round of mRNA translation, before steady state translation when the CBC complex is replaced by cytoplasmic cap-binding protein eIF4E. The pioneer round of mRNA translation mediated by the CBC complex plays a central role in nonsense-mediated mRNA decay (NMD), NMD only taking place in mRNAs bound to the CBC complex, but not on eIF4E-bound mRNAs. The CBC complex enhances NMD in mRNAs containing at least one exon-junction complex (EJC) via its interaction with UPF1, promoting the interaction between UPF1 and UPF2. The CBC complex is also involved in 'failsafe' NMD, which is independent of the EJC complex, while it does not participate in Staufen-mediated mRNA decay (SMD). During cell proliferation, the CBC complex is also involved in microRNAs (miRNAs) biogenesis via its interaction with SRRT/ARS2, thereby being required for miRNA-mediated RNA interference. The CBC complex also acts as a negative regulator of PARN, thereby acting as an inhibitor of mRNA deadenylation. In the CBC complex, NCBP2/CBP20 recognizes and binds capped RNAs (m7GpppG-capped RNA) but requires NCBP1/CBP80 to stabilize the movement of its N-terminal loop and lock the CBC into a high affinity cap-binding state with the cap structure.